Automatic matches of the figure's words to Homo sapiens gene names (unchecked): IL13, CHI3L1, TMEM219, MAPK3, MAPK1, MAPK8, MAPK9, MAPK10, PIK3CA, PIK3CB, PIK3CD, PIK3CG, PIK3R3, PIK3R4, PIK3R5, PIK3R6, PIK3R1, PIK3R2, AKT1, AKT2, AKT3, NFKB1

Caption: IL13Rα2 signaling pathways mediated by CHI3L1. CHI3L1 binds to IL13Rα2, activating MAPKs such as ERK1/2 and JNK, along with the PI3K/Akt and NF-κB pathways, to regulate apoptosis, pyroptosis, and inflammasome activation. The binding of IL13Rα2 to TMEM219 further enhances the anti-apoptotic response triggered by CHI3L1 stimulation
Paper: Chitinase-3-like-1: a multifaceted player in neuroinflammation and degenerative pathologies with therapeutic implications. Pharaoh Fellow Mwale, et al. Mol Neurodegener. 2025;20(NA). PMC11742494, F6
Pathway figure: IL13RA2 signaling pathways mediated by CHI3L1
